# Faah, fatty acid amide hydrolase (Rattus norvegicus)

Lipid-related gene in the LIPID MAPS Proteome Database (LMP012582). Gene ID 29347. UniProt P97612.

Alternate names: fatty-acid amide hydrolase 1; oleamide hydrolase 1; anandamide amidohydrolase 1;
Map Location: 5q36
EC Number: 3.5.1.99
Summary: catalyzes the degradation and signal termination of the endocannabinoid class of signalling lipids [RGD, Feb 2006]
Catalytic Activity: Anandamide + H(2)O = arachidonic acid + ethanolamine.
Catalytic Activity: Oleamide + H(2)O = oleic acid + NH(3).
Function: Degrades bioactive fatty acid amides like oleamide, the endogenous cannabinoid, anandamide and myristic amide to their corresponding acids, thereby serving to terminate the signaling functions of these molecules. Hydrolyzes polyunsaturated substrate anandamide preferentially as compared to monounsaturated substrates (By similarity)
Similarity: Belongs to the amidase family
Subcellular Location: Endoplasmic reticulum membrane ; Single-pass membrane protein . Golgi apparatus membrane ; Single-pass membrane protein . Note=Seems to be associated with the endoplasmic reticulum and/or Golgi apparatus.
Subunit: Homodimer. {ECO:0000269 PubMed:12459591, ECO:0000269 PubMed:18753625}.
Tissue Specificity: Found in neuronal cells throughout the CNS. Expressed in liver and brain, and to a lesser extent in spleen, lung, kidney and testes
KEGG pathways: Retrograde endocannabinoid signaling
GO function: amidase activity (IDA); carbon-nitrogen ligase activity, with glutamine as amido-N-donor (IEA); fatty acid amide hydrolase activity (IDA); hydrolase activity, acting on ester bonds (IDA); lipid binding (IDA); phospholipid binding (IMP); protein homodimerization activity (IDA)
GO process: fatty acid catabolic process (IDA); fatty acid metabolic process (IMP)
GO component: endoplasmic reticulum (IEA); Golgi apparatus (IEA); integral component of membrane (TAS); organelle membrane (IDA)
Domains: Amidase; Amidase signature domain; Amidase, conserved site; Amidase, fungi type